Relations between molecules in a Homo sapiens pathway from PANTHER (part 2 of 3).
Pathway Commons derived these pairs by rule from the database's reactions. Any PMIDs belong to those reactions, and may not test the pair.

Found in complexes with one another: CAV1, COL12A1, FYN, ITGA10, ITGB1, LAMA3 [PMID 9685391, 12297042, 14681455, 19693543].
Found in complexes with one another: CAV1, COL13A1, FYN, ITGA11, ITGB1, LAMA4 [PMID 10464311, 12297042, 14681455, 19693543].
Found in complexes with one another: CAV1, COL15A1, FYN, ITGA2, ITGB1, LAMA5 [PMID 3546305, 8387021, 9281592, 10397731, 12297042, 14681455 and 1 more].
Found in complexes with one another: CAV1, COL16A1, FYN, ITGA2B, ITGB1, LAMB1.
Found in complexes with one another: CAV1, COL10A1, FYN, ITGA3, ITGB1, LAMB2 [PMID 3546305, 9360995, 10811835, 11358957, 12297042, 14681455 and 2 more].
Found in complexes with one another: CAV1, COL10A1, FYN, ITGA4, ITGB1, LAMB3 [PMID 3546305, 8757325, 10229664, 10623819, 11980922, 12070135 and 5 more].
Found in complexes with one another: CAV1, COL11A2, FYN, ITGA10, ITGB2, LAMA3 [PMID 11707406].
Found in complexes with one another: COL12A1, ITGA11, ITGB2, LAMA4.
Found in complexes with one another: COL13A1, ITGA2, ITGB2, LAMA5.
Found in complexes with one another: CAV1, COL14A1, FYN, ITGA2B, ITGB2, LAMB1.
Found in complexes with one another: COL15A1, ITGA3, ITGB2, LAMB2.
Found in complexes with one another: COL16A1, ITGA4, ITGB2, LAMB3.
Found in complexes with one another: CAV1, COL17A1, FYN, ITGA5, ITGB2, LAMB4.
Found in complexes with one another: CAV1, COL10A1, FYN, ITGA11, ITGB4, LAMA4 [PMID 11684709].
Found in complexes with one another: CAV1, COL11A1, FYN, ITGA2, ITGB4, LAMA5 [PMID 7556090, 10671376].
Found in complexes with one another: COL12A1, ITGA2B, ITGB4, LAMB1 [PMID 10671376].
Found in complexes with one another: COL13A1, ITGA3, ITGB4, LAMB2 [PMID 10671376].
Found in complexes with one another: COL14A1, ITGA4, ITGB4, LAMB3.
Found in complexes with one another: COL15A1, ITGA5, ITGB4, LAMB4.
Found in complexes with one another: CAV1, COL16A1, FYN, ITGA6, ITGB4, LAMC1 [PMID 2649503, 7556090, 10671376, 10711425, 10811835, 11684709 and 4 more].
Found in complexes with one another: COL17A1, DMBT1, ITGB4, LAMA1.
Found in complexes with one another: CAV1, COL1A1, DMBT1, FYN, ITGB4, LAMA1.
Found in complexes with one another: CAV1, COL10A1, DMBT1, FYN, ITGB5, LAMA1.
Found in complexes with one another: COL11A1, ITGA1, ITGB5, LAMA2.
Found in complexes with one another: COL11A2, ITGA10, ITGB5, LAMA3.
Found in complexes with one another: COL13A1, ITGA2, ITGB5, LAMA5.
Found in complexes with one another: COL14A1, ITGA2B, ITGB5, LAMB1.
Found in complexes with one another: COL15A1, ITGA3, ITGB5, LAMB2.
Found in complexes with one another: COL16A1, ITGA4, ITGB5, LAMB3.
Found in complexes with one another: COL17A1, ITGA5, ITGB5, LAMB4.
Found in complexes with one another: COL1A1, ITGA6, ITGB5, LAMC1.
Found in complexes with one another: CAV1, COL1A2, FYN, ITGA7, ITGB5, LAMC3.
Found in complexes with one another: CAV1, COL20A1, FYN, ITGA9, ITGB5, NTN4.
Found in complexes with one another: CAV1, COL27A1, FYN, ITGAD, ITGB5, LAMA2.
Found in complexes with one another: CAV1, COL2A1, FYN, ITGAE, ITGB5, LAMA3.
Found in complexes with one another: CAV1, COL3A1, FYN, ITGAL, ITGB5, LAMA4.
Found in complexes with one another: CAV1, COL4A1, FYN, ITGAM, ITGB5, LAMA4.
Found in complexes with one another: CAV1, COL4A2, FYN, ITGAV, ITGB5, LAMA4 [PMID 1694173, 10537314, 11162558, 11287419, 11435317, 12297042 and 4 more].
Found in complexes with one another: CAV1, COL4A3, FYN, ITGAX, ITGB5, LAMA4.
Found in complexes with one another: CAV1, COL4A4, DMBT1, FYN, ITGB5, LAMA4.
Found in complexes with one another: CAV1, COL4A5, FYN, ITGA1, ITGB5, LAMA4.
Found in complexes with one another: CAV1, COL4A6, FYN, ITGA10, ITGB5, LAMA4.
Found in complexes with one another: CAV1, COL5A1, FYN, ITGA11, ITGB5, LAMA4.
Found in complexes with one another: CAV1, COL5A2, FYN, ITGA11, ITGB5, LAMA4.
Found in complexes with one another: CAV1, COL5A3, FYN, ITGA11, ITGB5, LAMA4.
Found in complexes with one another: CAV1, COL6A1, FYN, ITGA11, ITGB5, LAMA4.
Found in complexes with one another: CAV1, COL6A2, FYN, ITGA11, ITGB5, LAMA4.
Found in complexes with one another: CAV1, COL6A3, FYN, ITGA11, ITGB5, LAMA4.
Found in complexes with one another: CAV1, COL8A1, FYN, ITGA11, ITGB5, LAMA4.
Found in complexes with one another: CAV1, COL8A2, FYN, ITGA11, ITGB5, LAMA4.
Found in complexes with one another: CAV1, COL9A1, FYN, ITGA11, ITGB5, LAMA4.
Found in complexes with one another: CAV1, COL9A2, FYN, ITGA11, ITGB5, LAMA4.
Found in complexes with one another: CAV1, COL9A3, FYN, ITGA11, ITGB5, LAMA4.
Found in complexes with one another: CAV1, COL10A1, DMBT1, FYN, ITGB6, LAMA1 [PMID 12917446].
Found in complexes with one another: COL11A1, ITGA1, ITGB6, LAMA2.
Found in complexes with one another: COL11A2, ITGA10, ITGB6, LAMA3.
Found in complexes with one another: COL12A1, ITGA11, ITGB6, LAMA4.
Found in complexes with one another: COL14A1, ITGA2B, ITGB6, LAMB1.
Found in complexes with one another: COL15A1, ITGA3, ITGB6, LAMB2.
Found in complexes with one another: COL16A1, ITGA4, ITGB6, LAMB3.
Found in complexes with one another: COL17A1, ITGA5, ITGB6, LAMB4.
Found in complexes with one another: COL1A1, ITGA6, ITGB6, LAMC1.
Found in complexes with one another: COL1A2, ITGA7, ITGB6, LAMC3.
Found in complexes with one another: COL20A1, ITGA9, ITGB6, NTN4.
Found in complexes with one another: COL27A1, ITGAD, ITGB6, LAMA3.
Found in complexes with one another: COL2A1, ITGAE, ITGB6, LAMA4.
Found in complexes with one another: COL3A1, ITGAL, ITGB6, LAMA5.
Found in complexes with one another: COL4A1, ITGAM, ITGB6, LAMA5.
Found in complexes with one another: COL4A2, ITGAV, ITGB6, LAMA5 [PMID 8798654, 11821050, 12297042, 14681455, 16005200, 19693543 and 1 more].
Found in complexes with one another: COL4A3, ITGAX, ITGB6, LAMA5.
Found in complexes with one another: COL4A4, DMBT1, ITGB6, LAMA5.
Found in complexes with one another: COL4A5, ITGA1, ITGB6, LAMA5.
Found in complexes with one another: COL4A6, ITGA10, ITGB6, LAMA5.
Found in complexes with one another: COL5A1, ITGA11, ITGB6, LAMA5.
Found in complexes with one another: COL5A2, ITGA2, ITGB6, LAMA5.
Found in complexes with one another: COL5A3, ITGA2, ITGB6, LAMA5.
Found in complexes with one another: COL6A1, ITGA2, ITGB6, LAMA5.
Found in complexes with one another: COL6A2, ITGA2, ITGB6, LAMA5.
Found in complexes with one another: COL6A3, ITGA2, ITGB6, LAMA5 [PMID 8387021].
Found in complexes with one another: COL8A1, ITGA2, ITGB6, LAMA5.
Found in complexes with one another: COL8A2, ITGA2, ITGB6, LAMA5.
Found in complexes with one another: COL9A1, ITGA2, ITGB6, LAMA5.
Found in complexes with one another: COL9A2, ITGA2, ITGB6, LAMA5.
Found in complexes with one another: COL9A3, ITGA2, ITGB6, LAMA5.
Found in complexes with one another: CAV1, COL11A1, DMBT1, FYN, ITGB7, LAMA1.
Found in complexes with one another: COL11A2, ITGA1, ITGB7, LAMA2.
Found in complexes with one another: COL12A1, ITGA10, ITGB7, LAMA3.
Found in complexes with one another: COL13A1, ITGA11, ITGB7, LAMA4.
Found in complexes with one another: COL15A1, ITGA2, ITGB7, LAMA5.
Found in complexes with one another: COL16A1, ITGA3, ITGB7, LAMB2.
Found in complexes with one another: COL17A1, ITGA4, ITGB7, LAMB3 [PMID 12297042, 14681455, 19693543, 22232704].
Found in complexes with one another: COL1A1, ITGA5, ITGB7, LAMB4.
Found in complexes with one another: COL1A2, ITGA6, ITGB7, LAMC1.
Found in complexes with one another: COL20A1, ITGA7, ITGB7, LAMC3.
Found in complexes with one another: COL27A1, ITGA9, ITGB7, NTN4.
Found in complexes with one another: COL2A1, ITGAD, ITGB7, LAMA4.
Found in complexes with one another: COL3A1, ITGAE, ITGB7, LAMA5 [PMID 10837471, 12297042, 14681455, 19693543].
Found in complexes with one another: COL4A1, ITGAL, ITGB7, LAMB1.
Found in complexes with one another: COL4A2, ITGAM, ITGB7, LAMB1.
Found in complexes with one another: COL4A3, ITGAV, ITGB7, LAMB1 [PMID 12682293].
Found in complexes with one another: COL4A4, ITGAX, ITGB7, LAMB1.
Found in complexes with one another: COL4A5, DMBT1, ITGB7, LAMB1.
Found in complexes with one another: COL4A6, ITGA1, ITGB7, LAMB1.
Found in complexes with one another: COL5A1, ITGA10, ITGB7, LAMB1.
Found in complexes with one another: COL5A2, ITGA11, ITGB7, LAMB1.
Found in complexes with one another: COL5A3, ITGA2, ITGB7, LAMB1.
Found in complexes with one another: COL6A1, ITGA2B, ITGB7, LAMB1.
Found in complexes with one another: COL6A2, ITGA2B, ITGB7, LAMB1.
Found in complexes with one another: COL6A3, ITGA2B, ITGB7, LAMB1.
Found in complexes with one another: COL8A1, ITGA2B, ITGB7, LAMB1.
Found in complexes with one another: COL8A2, ITGA2B, ITGB7, LAMB1.
Found in complexes with one another: COL9A1, ITGA2B, ITGB7, LAMB1.
Found in complexes with one another: COL9A2, ITGA2B, ITGB7, LAMB1.
Found in complexes with one another: COL9A3, ITGA2B, ITGB7, LAMB1.
Found in complexes with one another: CAV1, COL10A1, DMBT1, FYN, ITGB8, LAMA1.
Found in complexes with one another: COL11A1, ITGA1, ITGB8, LAMA2.
Found in complexes with one another: COL11A2, ITGA10, ITGB8, LAMA3.
Found in complexes with one another: COL12A1, ITGA11, ITGB8, LAMA4.
Found in complexes with one another: COL13A1, ITGA2, ITGB8, LAMA5.
Found in complexes with one another: COL14A1, ITGA2B, ITGB8, LAMB1.
Found in complexes with one another: COL16A1, ITGA4, ITGB8, LAMB3.
Found in complexes with one another: COL17A1, ITGA5, ITGB8, LAMB4.
Found in complexes with one another: COL1A1, ITGA6, ITGB8, LAMC1.
Found in complexes with one another: COL1A2, ITGA7, ITGB8, LAMC3.
Found in complexes with one another: COL20A1, ITGA9, ITGB8, NTN4.
Found in complexes with one another: COL27A1, ITGAD, ITGB8, LAMA4.
Found in complexes with one another: COL2A1, ITGAE, ITGB8, LAMA5.
Found in complexes with one another: COL3A1, ITGAL, ITGB8, LAMB1.
Found in complexes with one another: COL4A1, ITGAM, ITGB8, LAMB2.
Found in complexes with one another: COL4A2, ITGAV, ITGB8, LAMB2 [PMID 11970960, 12297042, 14681455, 19693543, 30061598].
Found in complexes with one another: COL4A3, ITGAX, ITGB8, LAMB2.
Found in complexes with one another: COL4A4, DMBT1, ITGB8, LAMB2.
Found in complexes with one another: COL4A5, ITGA1, ITGB8, LAMB2.
Found in complexes with one another: COL4A6, ITGA10, ITGB8, LAMB2.
Found in complexes with one another: COL5A1, ITGA11, ITGB8, LAMB2.
Found in complexes with one another: COL5A2, ITGA2, ITGB8, LAMB2.
Found in complexes with one another: COL5A3, ITGA2B, ITGB8, LAMB2.
Found in complexes with one another: COL6A1, ITGA3, ITGB8, LAMB2.
Found in complexes with one another: COL6A2, ITGA3, ITGB8, LAMB2.
Found in complexes with one another: COL6A3, ITGA3, ITGB8, LAMB2.
Found in complexes with one another: COL8A1, ITGA3, ITGB8, LAMB2.
Found in complexes with one another: COL8A2, ITGA3, ITGB8, LAMB2.
Found in complexes with one another: COL9A1, ITGA3, ITGB8, LAMB2.
Found in complexes with one another: COL9A2, ITGA3, ITGB8, LAMB2.
Found in complexes with one another: COL9A3, ITGA3, ITGB8, LAMB2.
Found in complexes with one another: CAV1, COL10A1, DMBT1, FYN, ITGBL1, LAMA1.
Found in complexes with one another: COL11A1, ITGA1, ITGBL1, LAMA2.
Found in complexes with one another: COL11A2, ITGA10, ITGBL1, LAMA3.
Found in complexes with one another: COL12A1, ITGA11, ITGBL1, LAMA4.
Found in complexes with one another: COL13A1, ITGA2, ITGBL1, LAMA5.
Found in complexes with one another: COL14A1, ITGA2B, ITGBL1, LAMB1.
Found in complexes with one another: COL15A1, ITGA3, ITGBL1, LAMB2.
Found in complexes with one another: COL17A1, ITGA5, ITGBL1, LAMB4.
Found in complexes with one another: COL1A1, ITGA6, ITGBL1, LAMC1.
Found in complexes with one another: COL1A2, ITGA7, ITGBL1, LAMC3.
Found in complexes with one another: COL20A1, ITGA9, ITGBL1, NTN4.
Found in complexes with one another: COL27A1, ITGAD, ITGBL1, LAMA5.
Found in complexes with one another: COL2A1, ITGAE, ITGBL1, LAMB1.
Found in complexes with one another: COL3A1, ITGAL, ITGBL1, LAMB2.
Found in complexes with one another: COL4A1, ITGAM, ITGBL1, LAMB3.
Found in complexes with one another: COL4A2, ITGAV, ITGBL1, LAMB3.
Found in complexes with one another: COL4A3, ITGAX, ITGBL1, LAMB3.
Found in complexes with one another: COL4A4, DMBT1, ITGBL1, LAMB3.
Found in complexes with one another: COL4A5, ITGA1, ITGBL1, LAMB3.
Found in complexes with one another: COL4A6, ITGA10, ITGBL1, LAMB3.
Found in complexes with one another: COL5A1, ITGA11, ITGBL1, LAMB3.
Found in complexes with one another: COL5A2, ITGA2, ITGBL1, LAMB3.
Found in complexes with one another: COL5A3, ITGA2B, ITGBL1, LAMB3.
Found in complexes with one another: COL6A1, ITGA3, ITGBL1, LAMB3.
Found in complexes with one another: COL6A2, ITGA4, ITGBL1, LAMB3.
Found in complexes with one another: COL6A3, ITGA4, ITGBL1, LAMB3.
Found in complexes with one another: COL8A1, ITGA4, ITGBL1, LAMB3.
Found in complexes with one another: COL8A2, ITGA4, ITGBL1, LAMB3.
Found in complexes with one another: COL9A1, ITGA4, ITGBL1, LAMB3.
Found in complexes with one another: COL9A2, ITGA4, ITGBL1, LAMB3.
Found in complexes with one another: COL9A3, ITGA4, ITGBL1, LAMB3.
Found in complexes with one another: COL11A2, ITGA1, LAMA1.
Found in complexes with one another: COL12A1, ITGA10, LAMA1.
Found in complexes with one another: COL13A1, ITGA11, LAMA1.
Found in complexes with one another: COL15A1, ITGA2, LAMA1.
Found in complexes with one another: COL16A1, ITGA2B, LAMA1.
Found in complexes with one another: COL1A2, ITGA3, LAMA1.
Found in complexes with one another: COL20A1, ITGA4, LAMA1.
Found in complexes with one another: COL10A1, ITGA5, LAMA1.
Found in complexes with one another: COL10A1, ITGA6, LAMA1.
Found in complexes with one another: COL10A1, ITGA7, LAMA1.
Found in complexes with one another: COL10A1, ITGA9, LAMA1.
Found in complexes with one another: COL12A1, ITGA10, LAMA2.
Found in complexes with one another: COL13A1, ITGA11, LAMA2.
Found in complexes with one another: COL14A1, ITGA2, LAMA2.
Found in complexes with one another: COL15A1, ITGA2B, LAMA2.
Found in complexes with one another: COL16A1, ITGA3, LAMA2.
Found in complexes with one another: COL17A1, ITGA4, LAMA2.
Found in complexes with one another: COL1A1, ITGA5, LAMA2.
Found in complexes with one another: COL1A2, ITGA6, LAMA2.
Found in complexes with one another: COL20A1, ITGA7, LAMA2.
Found in complexes with one another: COL11A1, ITGA9, LAMA2.
Found in complexes with one another: COL10A1, ITGA11, LAMA3.
Found in complexes with one another: COL11A1, ITGA2, LAMA3.
Found in complexes with one another: COL13A1, ITGA2B, LAMA3.
Found in complexes with one another: COL14A1, ITGA3, LAMA3.
Found in complexes with one another: COL15A1, ITGA4, LAMA3.
Found in complexes with one another: COL16A1, ITGA5, LAMA3.
Found in complexes with one another: COL17A1, ITGA6, LAMA3.
Found in complexes with one another: COL1A1, ITGA7, LAMA3.
Found in complexes with one another: COL1A2, ITGA9, LAMA3.
Found in complexes with one another: COL20A1, DMBT1, LAMA3.
Found in complexes with one another: COL11A1, ITGA2, LAMA4.
Found in complexes with one another: COL11A2, ITGA2B, LAMA4.
Found in complexes with one another: COL14A1, ITGA3, LAMA4.
Found in complexes with one another: COL15A1, ITGA4, LAMA4.
Found in complexes with one another: COL16A1, ITGA5, LAMA4.
Found in complexes with one another: COL17A1, ITGA6, LAMA4.
Found in complexes with one another: COL1A1, ITGA7, LAMA4.
Found in complexes with one another: COL1A2, ITGA9, LAMA4.
Found in complexes with one another: COL20A1, ITGA1, LAMA4.
Found in complexes with one another: COL10A1, ITGA2B, LAMA5.
Found in complexes with one another: COL11A2, ITGA3, LAMA5.
Found in complexes with one another: COL12A1, ITGA4, LAMA5.
Found in complexes with one another: COL14A1, ITGA5, LAMA5.
Found in complexes with one another: COL16A1, ITGA6, LAMA5 [PMID 7556090, 10671376].
Found in complexes with one another: COL17A1, ITGA7, LAMA5.
Found in complexes with one another: COL1A1, ITGA9, LAMA5.
Found in complexes with one another: COL1A2, DMBT1, LAMA5.
Found in complexes with one another: COL20A1, ITGA10, LAMA5.
Found in complexes with one another: COL11A1, ITGA3, LAMB1.
Found in complexes with one another: COL11A2, ITGA4, LAMB1.
Found in complexes with one another: COL13A1, ITGA5, LAMB1.
Found in complexes with one another: COL15A1, ITGA6, LAMB1 [PMID 10671376].
Found in complexes with one another: COL17A1, ITGA7, LAMB1.
Found in complexes with one another: COL1A1, ITGA9, LAMB1.
Found in complexes with one another: COL1A2, ITGAD, LAMB1.
Found in complexes with one another: COL20A1, ITGA11, LAMB1.
Found in complexes with one another: COL27A1, DMBT1, LAMB1.
Found in complexes with one another: COL11A1, ITGA4, LAMB2.
Found in complexes with one another: COL11A2, ITGA5, LAMB2.
Found in complexes with one another: COL12A1, ITGA6, LAMB2 [PMID 10671376].
Found in complexes with one another: COL14A1, ITGA7, LAMB2.
Found in complexes with one another: COL17A1, ITGA9, LAMB2.
Found in complexes with one another: COL1A1, ITGAD, LAMB2.
Found in complexes with one another: COL1A2, ITGAE, LAMB2.
Found in complexes with one another: COL20A1, ITGA2, LAMB2.
Found in complexes with one another: COL27A1, ITGA1, LAMB2.
Found in complexes with one another: COL2A1, DMBT1, LAMB2.
Found in complexes with one another: COL11A1, ITGA5, LAMB3.
Found in complexes with one another: COL11A2, ITGA6, LAMB3.
Found in complexes with one another: COL12A1, ITGA7, LAMB3.
Found in complexes with one another: COL13A1, ITGA9, LAMB3.
Found in complexes with one another: COL15A1, ITGAD, LAMB3.
Found in complexes with one another: COL1A1, ITGAE, LAMB3.
Found in complexes with one another: COL1A2, ITGAL, LAMB3.
Found in complexes with one another: COL20A1, ITGA2B, LAMB3.
Found in complexes with one another: COL27A1, ITGA10, LAMB3.
Found in complexes with one another: COL2A1, ITGA1, LAMB3.
Found in complexes with one another: COL3A1, DMBT1, LAMB3.
Found in complexes with one another: COL10A1, DMBT1, LAMB4.
Found in complexes with one another: COL11A1, ITGA1, LAMB4.
Found in complexes with one another: COL11A2, ITGA10, LAMB4.
Found in complexes with one another: COL12A1, ITGA11, LAMB4.
Found in complexes with one another: COL13A1, ITGA2, LAMB4.
Found in complexes with one another: COL14A1, ITGA2B, LAMB4.
Found in complexes with one another: COL16A1, ITGA3, LAMB4.
Found in complexes with one another: COL1A2, ITGA4, LAMB4.
Found in complexes with one another: COL20A1, ITGA6, LAMB4.
Found in complexes with one another: COL27A1, ITGA7, LAMB4.
Found in complexes with one another: COL2A1, ITGA9, LAMB4.
Found in complexes with one another: COL3A1, ITGAD, LAMB4.
Found in complexes with one another: COL4A1, ITGAE, LAMB4.
Found in complexes with one another: COL4A2, ITGAL, LAMB4.
Found in complexes with one another: COL4A3, ITGAM, LAMB4.
Found in complexes with one another: COL4A4, ITGAV, LAMB4.
Found in complexes with one another: COL4A5, ITGAX, LAMB4.
Found in complexes with one another: COL4A6, ITGA11, LAMB4.
Found in complexes with one another: COL5A1, ITGA2, LAMB4.
Found in complexes with one another: COL5A2, ITGA2B, LAMB4.
Found in complexes with one another: COL5A3, ITGA3, LAMB4.
Found in complexes with one another: COL6A1, ITGA4, LAMB4.
Found in complexes with one another: COL6A2, ITGA5, LAMB4.
Found in complexes with one another: COL6A3, ITGA5, LAMB4 [PMID 8387021].
Found in complexes with one another: COL8A1, ITGA5, LAMB4.
Found in complexes with one another: COL8A2, ITGA5, LAMB4.
Found in complexes with one another: COL9A1, ITGA5, LAMB4.
Found in complexes with one another: COL9A2, ITGA5, LAMB4.
Found in complexes with one another: COL9A3, ITGA5, LAMB4.
Found in complexes with one another: COL10A1, DMBT1, LAMC1.
Found in complexes with one another: COL11A1, ITGA1, LAMC1.
Found in complexes with one another: COL11A2, ITGA10, LAMC1.
Found in complexes with one another: COL12A1, ITGA11, LAMC1.
Found in complexes with one another: COL13A1, ITGA2, LAMC1.
Found in complexes with one another: COL14A1, ITGA2B, LAMC1.
Found in complexes with one another: COL15A1, ITGA3, LAMC1.
Found in complexes with one another: COL17A1, ITGA4, LAMC1.
Found in complexes with one another: COL20A1, ITGA5, LAMC1.
Found in complexes with one another: COL27A1, ITGA7, LAMC1.
Found in complexes with one another: COL2A1, ITGA9, LAMC1.
Found in complexes with one another: COL3A1, ITGAD, LAMC1.
Found in complexes with one another: COL4A1, ITGAE, LAMC1.
Found in complexes with one another: COL4A2, ITGAL, LAMC1.
Found in complexes with one another: COL4A3, ITGAM, LAMC1.
Found in complexes with one another: COL4A4, ITGAV, LAMC1.
Found in complexes with one another: COL4A5, ITGAX, LAMC1.
Found in complexes with one another: COL4A6, ITGA2, LAMC1.
Found in complexes with one another: COL5A1, ITGA2B, LAMC1.
Found in complexes with one another: COL5A2, ITGA3, LAMC1.
Found in complexes with one another: COL5A3, ITGA4, LAMC1.
Found in complexes with one another: COL6A1, ITGA5, LAMC1.
Found in complexes with one another: COL6A2, ITGA6, LAMC1.
Found in complexes with one another: COL6A3, ITGA6, LAMC1.
Found in complexes with one another: COL8A1, ITGA6, LAMC1.
Found in complexes with one another: COL8A2, ITGA6, LAMC1.
Found in complexes with one another: COL9A1, ITGA6, LAMC1.
Found in complexes with one another: COL9A2, ITGA6, LAMC1.
Found in complexes with one another: COL9A3, ITGA6, LAMC1.
Found in complexes with one another: COL10A1, DMBT1, LAMC3.


Pathway: Integrin signalling pathway